20 reactions in ModelSEED biochemistry, ordered through shared intermediates.

1. (S)-3-Hydroxybutanoyl-CoA:NAD+ oxidoreductase (rxn01451): NAD + (S)-3-Hydroxybutyryl-CoA <=> NADH + H+ + Acetoacetyl-CoA. EC 1.1.1.211, 1.1.1.35; dG'0 2.1 +/- 1.7 kcal/mol (openTECR)
2. Acetyl-CoA:acetyl-CoA C-acetyltransferase (rxn00178): 2 Acetyl-CoA <=> CoA + Acetoacetyl-CoA. EC 2.3.1.9; dG'0 5.7 +/- 0.6 kcal/mol (openTECR)
3. (S)-3-Hydroxybutanoyl-CoA hydro-lyase (rxn02167): (S)-3-Hydroxybutyryl-CoA <=> H2O + Crotonyl-CoA. EC 4.2.1.-, 4.2.1.17, 4.2.1.55; dG'0 0.8 +/- 0.3 kcal/mol (openTECR)
4. indoleamine 2,3-dioxygenase (rxn25059): O2 + L-Tryptophan => N-Formyl-L-kynurenine. EC 1.13.11.11, 1.13.11.52
5. formylkynureninase (rxn19202): H2O + N-Formyl-L-kynurenine <=> Formate + H+ + Kynurenine. EC 3.5.1.9
6. L-kynurenine-3-hydroxylase (rxn19994): NADPH + O2 + H+ + Kynurenine => H2O + NADP + 3-Hydroxykynurenine. EC 1.14.13.9
7. 3-HYDROXY-KYNURENINASE-RXN.c (rxn13182): H2O + 3-Hydroxykynurenine => L-Alanine + H+ + 3-Hydroxyanthranilate. EC 3.7.1.3; dG'0 -13.9 +/- 0.6 kcal/mol (eQuilibrator)
8. 3-Hydroxyanthranilate:oxygen 3,4-oxidoreductase (decyclizing) (rxn01927): O2 + 3-Hydroxyanthranilate => 2-Amino-3-carboxymuconate semialdehyde. EC 1.13.11.6
9. 2-Amino-3-carboxymuconate semialdehyde carboxy-lyase (rxn03003): H+ + 2-Amino-3-carboxymuconate semialdehyde => CO2 + 2-Aminomuconate semialdehyde. EC 4.1.1.45
10. 2-Aminomuconate semialdehyde:NAD+ 6-oxidoreductase (rxn02744): H2O + NAD + 2-Aminomuconate semialdehyde => NADH + 2 H+ + o-Aminomuconate. EC 1.2.1.32; dG'0 -8.5 +/- 0.4 kcal/mol (eQuilibrator)
11. R01937 (rxn01421): H2O + NADH + H+ + o-Aminomuconate => NAD + NH3 + 2-Oxoadipate. EC 1.5.1.-
12. 2-oxoadipate dehydrogenase complex (rxn01418): NAD + CoA + 2-Oxoadipate <=> NADH + CO2 + Glutaryl-CoA. EC 1.2.4.2, 1.8.1.4, 2.3.1.61
13. glutaryl-CoA dehydrogenase (rxn19839): Glutaryl-CoA + ETF-Oxidized <=> Glutaconyl-1-CoA + ETF-Reduced. EC 1.3.8.-
14. Glutaconyl-1-CoA carboxy-lyase (rxn02169): H+ + Glutaconyl-1-CoA => CO2 + Crotonyl-CoA. EC 4.1.1.70, 7.2.4.e
15. unnamed reaction (rxn43338): CoA => 2 Acetyl-CoA
16. Kynurenine 3-monooxygenase (rxn13171): NADPH + O2 + H+ + L-Kynurenine => H2O + NADP + 3-Hydroxykynurenine. EC 1.14.13.9
17. 2-aminomuconate aminohydrolase (rxn18182): H2O + o-Aminomuconate => NH3 + (2Z)-5-oxohex-2-enedioate. EC 3.5.99.5; dG'0 -6.6 +/- 0.6 kcal/mol (eQuilibrator)
18. unnamed reaction (rxn41825): H2O + N-Formyl-L-kynurenine => Formate + H+ + L-Kynurenine. EC 3.5.1.9
19. unnamed reaction (rxn42805): H2O + o-Aminomuconate => NH3 + (3E)-2-oxohex-3-enedioate. EC 3.5.99.5; dG'0 -6.6 +/- 0.6 kcal/mol (eQuilibrator)
20. unnamed reaction (rxn44063): NADH + H+ + (3E)-2-oxohex-3-enedioate => NAD + 2-Oxoadipate. dG'0 -14.7 +/- 0.6 kcal/mol (eQuilibrator)

The MetaCyc pathway above is L-tryptophan degradation III (eukaryotic).
Classes: L-tryptophan Degradation; Proteinogenic Amino Acid Degradation; Amino Acid Degradation; Degradation/Utilization/Assimilation
Contains: 2-amino-3-carboxymuconate semialdehyde degradation to glutaryl-CoA; glutaryl-CoA degradation; L-tryptophan degradation to 2-amino-3-carboxymuconate semialdehyde